Organism: Mus musculus
Source: miRTarBase
Content: experimentally tested microRNA to target interactions; genes are those of the organism named

Weak evidence from HITS-CLIP聽, PMID 24038734 (1):
Ccdc117

microRNA: hsa-miR-548c-3p
